L-homocysteine biosynthesis in Rhodopseudomonas palustris (strain HaA2)

Class: Amino-acid biosynthesis

Sub-pathway: L-homocysteine from S-adenosyl-L-homocysteine
Step 1 of 1: Adenosylhomocysteinase, gene ahcY (RPB_1589), UniProt Q2IZR1, EC 3.13.2.1
  S-adenosyl-L-homocysteine + H2O = L-homocysteine + adenosine [RHEA:21708]
  Cofactors: NAD(+)
  Location: Cytoplasm
  Evidence for the pathway: by sequence model
